Selenocysteinyl-tRNA(Sec) biosynthesis in Erwinia tasmaniensis (strain DSM 17950 / CFBP 7177 / CIP 109463 / NCPPB 4357 / Et1/99)

Class: Aminoacyl-tRNA biosynthesis

Sub-pathway: L-seryl-tRNA(Sec) from L-serine and tRNA(Sec)
Step 1 of 1: Serine--tRNA ligase, gene serS (ETA_21510), UniProt B2VC55, EC 6.1.1.11
  tRNA(Ser) + L-serine + ATP = L-seryl-tRNA(Ser) + AMP + diphosphate + H(+) [RHEA:12292]
  tRNA(Sec) + L-serine + ATP = L-seryl-tRNA(Sec) + AMP + diphosphate + H(+) [RHEA:42580]
  Location: Cytoplasm
  Function: Catalyzes the attachment of serine to tRNA(Ser). Is also able to aminoacylate tRNA(Sec) with serine, to form the misacylated tRNA L-seryl-tRNA(Sec), which will be further converted into selenocysteinyl-tRNA(Sec).
  Evidence for the pathway: by sequence model
